Kinetic and X-Ray Structural Evidence for Negative Cooperativity in Substrate Binding to Nicotinate Mononucleotide Adenylyltransferase (NMAT) from Bacillus anthracis
Kinetic and X-Ray Structural Evidence for Negative Cooperativity in Substrate Binding to Nicotinate Mononucleotide Adenylyltransferase (NMAT) from Bacillus anthracis. Valerie C. Sershon, et al. J Mol Biol. ;385(3):867-888. PMC2654404, F1

The de novo pathway (shown in red) begins with aspartate, while the salvage pathway (shown in blue) uses either nicotinamide or nicotinate mononucleotide as its starting substrate. The reaction catalyzed by NMAT sits at the branch point between the two pathways (outlined with a box). Gene names are shown in parentheses. Abbreviations used: DHAP, dihydroxyacetone phosphate; PRPP, 5-phospho-ribose-1-pyrophosphate; NaMN, nicotinate mononucleotide; NaAD, nicotinate adenine dinucleotide; NAD, nicotinamide adenine dinucleotide; NADP, nicotinamide adenine dinucleotide phosphate.

Text mining of the figure suggests these Homo sapiens genes: BEX3, MFAP1, WDTC1
